Action of PAK2 in the regulation of different signaling pathways in different cancers
Regulation of Cancer Metastasis by PAK2. Megan Wu, et al. Int J Mol Sci. 2024 Dec;25(24). PMC11676821, F3

Mechanisms of action of PAK2 in the regulation of different signaling pathways in different cancers. The red arrow indicates that CDK12 activates the MAPK signaling pathway by directly binding to and phosphorylating PAK2 at T134/T169, thereby promoting gastric cancer progression. Upward arrows indicate the activation of PAK2. Akt: Ak strain transforming; ACSL4: Acyl-CoA synthetase long-chain family member 4; CDK2: cyclin-dependent kinase 12; CASP: caspase; FAK: focal adhesion kinase; PYK2: FAK-related proline-rich tyrosine kinase 2; HSP90: heat-shock protein 90; LIMK: LIM domain kinase; mTOR: mechanistic target of rapamycin; MAPK: mitogen-activated protein kinase; MCM7: minichromosome maintenance complex component 7; Mlck: myosin light-chain kinases; PI3K: phosphoinositide 3-kinases; PKM2: pyruvate kinase M2; Raf: rapidly accelerated fibrosarcoma; SOX2: SRY (sex-determining region Y)-box 2; STX17: Syntaxin 17

Possible Homo sapiens genes, matched automatically to the figure's text: CDK12, MTOR, PAK2, SOX2, STX17, ACSL4, MCM7, SP1
